Organism: Homo sapiens

Regulation collected from pathway and interaction resources:
ATM (Serine-protein kinase ATM) acts on [this gene product] [SPIKE; PMID 17525332]
ATR (Serine/threonine-protein kinase ATR) acts on [this gene product] [SPIKE; PMID 18077418]
FGFR3 (Fibroblast growth factor receptor 3) acts on [this gene product] [HPRD, PhosphoPoint, SPIKE; PMID 16169070]
MAPK10 (Mitogen-activated protein kinase 10) acts on [this gene product] [HPRD, PhosphoPoint, SPIKE; PMID 16169070]
Signalling regulators without a cited paper, each acts on [this gene product]: CHEK1 [PhosphoSite, iPTMnet]
Signalling regulators without a cited paper, each activates [this gene product]: PCSK4 [Wang]
NFIC (Nuclear factor 1 C-type) induces transcription of [this gene product] [RegNetwork, TRED, TRRUST, DoRothEA confidence A; PMID 11118217]
Phosphorylation at Ser667 by CHEK1 [PhosphoSite]
Binding partners, no direction known: AKTIP [HPRD, SPIKE; PMID 16169070]; ASCC2 [HPRD, SPIKE; PMID 16169070]; CHN1 [HPRD, SPIKE; PMID 16169070]; CPE [HPRD, SPIKE; PMID 16169070]; EZH2 [HPRD, SPIKE; PMID 16169070]; GTF3C2 [HINT, IntAct; PMID 17409385, 20543138, 33961781, 37418517]; GTF3C4 [HINT, HPRD; PMID 10523658, 17409385, 33961781, 37418517]; HGH1 [HPRD, SPIKE; PMID 16169070, 17145710]; IGFBP3 [HPRD, SPIKE; PMID 16169070]; KLF6 [HPRD, SPIKE; PMID 16169070]; PRPF38A [HPRD, SPIKE; PMID 16169070]; RBM23 [HPRD, SPIKE; PMID 16169070]; SNU13 [HPRD, SPIKE; PMID 16169070]; SUPT5H [HPRD, SPIKE; PMID 16169070, 17145710]; TBC1D17 [HPRD, SPIKE; PMID 16169070]

Intercellular roles and location: intracellular, transmembrane

Target: GTF3C1
Identifier: Q12789
Protein name: General transcription factor 3C polypeptide 1